Pathway: AMP biosynthesis via salvage pathway
Organism: Bartonella quintana (strain Toulouse) (Rochalimaea quintana)

Class: Purine metabolism

Sub-pathway: AMP from ADP
Step 1 of 1: Adenylate kinase, gene adk (BQ08020), UniProt Q6FZE3, EC 2.7.4.3
  AMP + ATP = 2 ADP [RHEA:12973]
  Location: Cytoplasm
  Evidence for the pathway: by sequence model
